Inhibition of lung surfactant function leads to Decrease, Lung function
Key event relationship 2370, AOP-Wiki
Upstream event: Inhibition of lung surfactant function
Downstream event: Decrease, Lung function

Part of:
- Lung surfactant function inhibition leading to decreased lung function (AOP 302)